3-deoxy-D-manno-octulosonate biosynthesis in Actinobacillus pleuropneumoniae serotype 7 (strain AP76)

Class: Carbohydrate biosynthesis

Sub-pathway: 3-deoxy-D-manno-octulosonate from D-ribulose 5-phosphate
Step 2 of 3: 2-dehydro-3-deoxyphosphooctonate aldolase, gene kdsA (APP7_2127), UniProt B3GZI6, EC 2.5.1.55
  D-arabinose 5-phosphate + phosphoenolpyruvate + H2O = 3-deoxy-alpha-D-manno-2-octulosonate-8-phosphate + phosphate [RHEA:14053]
  Location: Cytoplasm
  Evidence for the pathway: by sequence model
